ITGAL (Homo sapiens): relations recorded in Comparative Toxicogenomics Database
Gene-to-gene relations here were derived automatically, often by joining two papers through a shared chemical. They need not mean that one gene acts on the other.

ITGAL has its expression controlled by CSF1; CSF3 [PMID 18055984]; TNF; TNFSF11.
ITGAL has its state changed by CYP17A1 [PMID 16702327, 29740324]; TNF.
ITGAL is affected by (+)-catechin [PMID 15465739]; (20S)-ginsenoside Rh1 [PMID 21875580]; 2,3,7,8-tetrachlorodibenzodioxine [PMID 20106945, 21632981]; 2-(2-amino-3-methoxyphenyl)chromen-4-one [PMID 20883105]; 2-naphthylamine [PMID 18247414]; 3,3',5,5'-tetrabromobisphenol A [PMID 21623697]; Enterolactone [PMID 29740324]; Flavonoids analog [PMID 15465739]; N(alpha)-methyl-L-tryptophan [PMID 31054353]; Nicotine [PMID 18247414]; Resveratrol [PMID 16267019]; all-trans-retinoic acid [PMID 10025910, 18055984, 33167477]; alpha phellandrene [PMID 25075043]; atorvastatin [PMID 12615677]; benzo[a]pyrene [PMID 18247414, 21569818, 26314263, 27901495]; bisphenol A [PMID 31601247]; bortezomib [PMID 20977926]; cerivastatin [PMID 12615677]; cisplatin [PMID 27594783]; cobalt dichloride [PMID 26314263]; diuron [PMID 35967413]; etodolac [PMID 16046235]; fulvestrant [PMID 31601247]; hydrogen peroxide [PMID 12419474]; methotrexate [PMID 17400583].
ITGAL is affected by methyl methanesulfonate [PMID 23649840]; methylmercury(1+) [PMID 26314263]; nickel atom [PMID 14575637, 25583101]; ochratoxin A [PMID 26314263]; oligomycin [PMID 17149696]; paclitaxel [PMID 12649748]; perfluorohexanesulfonic acid [PMID 25812627]; perfluorononanoic acid [PMID 25812627]; perfluorooctane-1-sulfonic acid [PMID 25812627]; perfluorooctanoic acid [PMID 25812627, 36326898]; phorbol 13-acetate 12-myristate [PMID 20883105]; polyphenol [PMID 15465739]; rotenone [PMID 17149696]; silicon dioxide [PMID 25895662]; simvastatin [PMID 12615677, 16828882]; tert-butyl hydroperoxide [PMID 12419474]; testosterone [PMID 33359661]; tetracycline [PMID 28882639]; tributylstannane [PMID 26314263]; trichostatin A [PMID 14575637]; urethane [PMID 28818685]; valproic acid [PMID 29154799]; vincaleukoblastine [PMID 12649748].
ITGAL is in a complex with ITGB2 [PMID 12297042, 14681455, 19693543].